Organisms with evidence: Homo sapiens
Source: MetaCyc

Reaction steps:
1. ethanol + oxygen + a reduced [NADPH-hemoprotein reductase] => acetaldehyde + 2 H2O + an oxidized [NADPH-hemoprotein reductase] (EC 1.14.14.-)
   enzyme: ethanol monooxygenase [Homo sapiens], encoded by CYP2E1 (P05181); located in endoplasmic reticulum membrane
2. acetaldehyde + H2O + NAD+ => acetate + NADH + 2 H+ (EC 1.2.1.3)
   enzyme: acetaldehyde dehydrogenase (NAD+) [Paracoccus denitrificans], encoded by adh (Pden_2366)
   enzyme: acetaldehyde dehydrogenase, gene not recorded (protein benzaldehyde dehydrogenase)
   enzyme: acetaldehyde dehydrogenase [Corynebacterium glutamicum], encoded by ald (Q8NLZ0)
   enzyme: acetaldehyde dehydrogenase [Homo sapiens], encoded by ALDH2 (P05091)
   enzyme: acetaldehyde dehydrogenase [Homo sapiens], encoded by ALDH3A2 (P51648); located in peroxisomal membrane, endoplasmic reticulum
   enzyme: acetaldehyde dehydrogenase [Antirrhinum majus], encoded by BALDH
3. coenzyme A + acetate + ATP <=> acetyl-CoA + diphosphate + AMP (EC 6.2.1.1)
   enzyme: acetyl-coA synthetase [Homo sapiens], encoded by ACAS2 (Q9NR19); inhibited by propanoate (competitive), acetoacetate (competitive); located in cytosol
   enzyme: acetyl CoA synthetase [Saccharomyces cerevisiae], encoded by ACS1 (YAL054C), ACS2 (YLR153C)
   enzyme: acetate:CoA ligase (AMP-forming) [Cupriavidus necator], encoded by acsA (H16_A2525); activated by 3-hydroxypropanoate (allosteric)
   enzyme: acetyl-CoA synthetase (AMP-forming) [Escherichia coli], encoded by acs (b4069); cofactors: Mg2+; located in cytosol

Genes (11): CYP2E1, adh, ald, ALDH2, ALDH3A2, BALDH, ACAS2, ACS1, ACS2, acsA, acs

This is the pathway ethanol degradation III

Identifier: PWY66-161
Pathway class: Ethanol Degradation
Expected taxonomic range: Metazoa
Key reactions: ethanol monooxygenase
References: PMID 12456329, 3519419, 12870777, 12901271, 12065293, 11420176

Summary:
This ethanol degradation pathway begins with conversion of ethanol to acetaldehyde by the endoplasmic reticulum (ER) Microsomal Ethanol Oxidising System (MEOS), also known as cytochrome P-450 2E1 [Salway04b]. The resulting acetaldehyde leaves the ER to the cytoplasm and then passes into the mitochondrial compartment where it is converted to acetate (by mitochondrial aldehyde dehydrogenase). Should acetate be activated to acetyl-CoA within the liver, it would not be oxidized by the Krebs cycle because of the prevailing high ratio of NADH + H / NAD+ within the liver mitochondrial matrix. Consequently, acetate leaves the mitochondrial compartment and the hepatocyte to be metabolized by extra-hepatic tissues [Salway04b]. Extrahepatic tissues take up acetate where it is converted to acetyl-CoA [PMID 11420176].

Four distinct human ethanol degradation pathways have been described - three oxidative pathways and one nonoxidative pathway. All oxidative pathways mediate the oxidation of ethanol to acetaldehye which is then oxidized to acetate for subsequent extra-hepatic activation to acetyl-CoA [PMID 11420176]. Oxidative pathways are differentiated based on the enzyme/mechanism by which ethanol is oxidized to acetaldehyde. The present pathway utilizes the endoplasmic reticulum MEOS, also known as cytochrome P-450 2E1, with the other two oxidative pathways utilizing cytoplasmic alcohol dehydrogenase ( ethanol degradation II) and peroxisomal catalase ( ethanol degradation IV), respectively. The nonoxidative pathway is less well characterized but produces fatty acid ethyl esters (FAEEs) as primary end products [PMID 12456329].

Oxidative and nonoxidative pathways have been demonstrated in a range of tissues including gastric, pancreatic, hepatic and lung. Inhibition of oxidative ethanol degradation pathways raises both hepatic and pancreatic FAEE levels demonstrating that oxidative and nonoxidative pathways are alternative metabolically linked pathways. Pancreatic ethanol metabolism occurs predominantly by the nonoxidative pathway but oxidative routes to acetaldehyde have also been demonstrated in the pancreas - the cytochrome P450 2E1 and alcohol dehydrogenase pathways [PMID 12870777].

Ethanol metabolism occurs predominantly in the liver and the resulting oxidative metabolite acetaldehyde is thought to play a role in alcohol induced liver injury. Additionally, there is now solid evidence that FAEEs also play a role in alcoholic pancreatitis [PMID 12065293]. Blood and organ levels of FAEEs are raised by ethanol consumption with the highest concentration observed in the pancreas. FAEE generation from ethanol is greater in the pancreas than in any other organ suggesting that the pancreatic pathway contributes to raised blood and organ FAEE levels [PMID 12065293].

Under conditions of acute ethanol consumption, the majority of ethanol is degraded by the hepatic oxidative pathways predominantly the alcohol dehydrogenase mediated pathway. However, under conditions of chronic ethanol consumption, hepatic MEOS activity and nonoxidative pathways are induced and quantitatively make a greater contribution to ethanol catabolism. The stimulatory effect of ethanol on Cytochrome P450 2E1 levels results in increased oxygen consumption, production of excess free radicals and increased metabolism of ethanol, vitamin A and testosterone - the chronic effects of which contribute to depletion of antioxidative activity. Antioxidative deficiency (glutathione, vitamin E, phosphatidylcholine) and excess free radicals are believed to subsequently contribute to the progression of alcoholic liver disease [PMID 12901271].

Polymorphic loci for genes encoding enzymes of ethanol degradation pathways have been identified and resulting variant isoenzymes characterized and found to exhibit distinct kinetic properties. Indeed, genetically determined differences in ethanol metabolism may, in part, account for the variability of individual susceptibility to the physical complications of alcohol abuse [PMID 3519419].
